# butanoyl-CoA:electron-transfer flavoprotein 2,3-oxidoreductase
KEGG reaction R01175

[Equation]
Butanoyl-CoA + FAD <=> FADH2 + Crotonoyl-CoA

[Compounds]
FAD (C00016, C27H33N9O15P2)
Butanoyl-CoA (C00136, C25H42N7O17P3S)
Crotonoyl-CoA (C00877, C25H40N7O17P3S)
FADH2 (C01352, C27H35N9O15P2)

[Substrate-product pairs]
Butanoyl-CoA / Crotonoyl-CoA (RC00076)
FAD / FADH2 (RC00126)

[Pathways]
Fatty acid degradation (map00071)
Butanoate metabolism (map00650)
Metabolic pathways (map01100)
Biosynthesis of secondary metabolites (map01110)
Microbial metabolism in diverse environments (map01120)
Carbon metabolism (map01200)
Fatty acid metabolism (map01212)

[Modules]
beta-Oxidation (M00087)

[Enzymes]
acyl-CoA oxidase (EC 1.3.3.6)
1.3.99.3 Transferred to (EC 1.3.8.1)
and (EC 1.3.8.7)
(EC 1.3.99.-)

[Orthologs]
acyl-CoA oxidase (ACOX1_3, POX1, K00232): human ACOX1, ACOX3; budding yeast POX1; Arabidopsis ACX3, ACX6, ACX5, AT3G06690, ACX4, ACX1, ACX2
butyryl-CoA dehydrogenase (ACADS, bcd, K00248): human ACADS
acyl-CoA dehydrogenase (ACADM, acd, K00249): human ACADM; Arabidopsis IBR3
acyl-CoA dehydrogenase (fadE, K06445): E. coli fadE
short-chain 2-methylacyl-CoA dehydrogenase (ACADSB, K09478): human ACADSB

[Cross-references]
RHEA: 24007 30734

[References]
Campbell JW and Cronan JE Jr. The enigmatic Escherichia coli fadE gene is yafH. J Bacteriol 184:3759-64 (2002) PMID:12057976
